9-hydroxy-10,12-octadecadienoic acid
Mus musculus, Comparative Toxicogenomics Database, MeSH C024347

Effects on cell and tissue processes:
- [Vehicle Emissions results in increased fatty acid oxidation] which results in increased abundance of 9-hydroxy-10,12-octadecadienoic acid, in Liver (PMID 31340670)
- [[Vehicle Emissions results in increased fatty acid oxidation] which results in increased oxidation of Linoleic Acid] which results in increased abundance of 9-hydroxy-10,12-octadecadienoic acid, in Liver (PMID 31340670)
